Schematic of the PG recycling pathway and its role in AmpC Beta-lactamase induction
Inactivation of the Glycoside Hydrolase NagZ Attenuates Antipseudomonal β-Lactam Resistance in Pseudomonas aeruginosa . Azizah Asgarali, et al. Antimicrob Agents Chemother. 2009 Jun;53(6):2274-2282. PMC2687237, F1

Schematic of the PG recycling pathway and its role in AmpC β-lactamase induction. During growth, GlcNAc-1,6-anhydro-MurNAc tri-, tetra-, and pentapeptides (only the tripeptide species is shown) are excised from the PG and transported into the cytoplasm via the AmpG permease. The removal of GlcNAc by NagZ produces 1,6-anhydro-MurNAc peptide (boxed at the right), and either the tri- or pentapeptide species is believed to be responsible for the activation of AmpR to express ampC from the ampC-ampR operon. AmpD clears the muropeptide from the cytoplasm by removing the stem peptides from both GlcNAc-1,6-anhydro-MurNAc and 1,6-anhydro-MurNAc. These PG degradation products are eventually recycled into UDP-MurNAc pentapeptide (boxed at the left), a precursor molecule of PG synthesis and a repressor of AmpR. Exposure to β-lactams causes an increased cytosolic concentration of the 1,6-anhydro-MurNAc peptide that is sufficient to convert AmpR into an activator of ampC transcription.
